A drug

Properties:
* Formula: C5H11NO2S
* Exact mass: 149.0511
* Mol weight: 149.21

Efficacy:
* Antidote

The drug described above: Methionine (USP)
KEGG drug D00019
Also called: L-Methionine (JP19)

Classification:
* Anatomical Therapeutic Chemical (ATC) classification > V VARIOUS > V03 ALL OTHER THERAPEUTIC PRODUCTS > V03A ALL OTHER THERAPEUTIC PRODUCTS > V03AB Antidotes > V03AB26 Methionine
* Risk category of Japanese OTC drugs > Third-class OTC drugs > Inorganic and organic chemicals > Methionine
* Drugs listed in the Japanese Pharmacopoeia > Chemicals

Comment:
* Same as: C00073
* ATC code: V03AB26
* Chemical structure group: DG01157

Cross-references:
* CAS: 63-68-3
* PubChem: 7847087
* ChEBI: 16643
* PDB-CCD: MET[PDBj]
* LigandBox: D00019
* J-GLOBAL: J9.174J
